NCAPD3 (non-SMC condensin II complex, subunit D3)
Signalling relations curated in SPIKE. Organism: Homo sapiens.

Upstream: ATR regulates (effect not stated) NCAPD3 by phosphorylation. Stokes et al (Comb Lab) [Stokes 2007, PMID 18077418]
Interacts with: NCAPH2 (IP) [PMID 17268547]; PRSS23 (Y2H) [PMID 16169070]